(S)-isoandrocymbine (cpd25839) in ModelSEED biochemistry

formula C21H26NO5, charge 1, mass 371.0; SMILES COC1=C[C@@]23CC[NH+](C)[C@@H](CCc4cc(O)c(OC)c(OC)c42)C3=CC1=O; InChIKey IJGDMFUAWANQSX-LHSJRXKWSA-O

MetaCyc CPD-9789

Formed in:
- NADPH + (S)-Autumnaline => NADP + 3 H+ + (S)-isoandrocymbine (rxn25449)
- NADPH + O2 + H+ + (S)-Autumnaline => 2 H2O + NADP + (S)-isoandrocymbine (rxn46918)
- O2 + (S)-Autumnaline + Reduced flavin <=> 2 H2O + H+ + Flavin + (S)-isoandrocymbine (rxn60305)
Consumed in:
- S-Adenosyl-L-methionine + (S)-isoandrocymbine <=> S-Adenosyl-homocysteine + H+ + O-Methylandrocymbine (rxn25450)